Pathway figure: lncRNA PVT1: a novel oncogene in multiple cancers
Paper: lncRNA PVT1: a novel oncogene in multiple cancers. Ruiming Li, et al. Cell Mol Biol Lett. 2022;27:84. PMC9533616, F5
Candidate Homo sapiens genes, from OCR of the figure and alias matching: SERPINI1, VDR, AGO1, STAT6, TRPS1, MIR1204, FOXM1, PVT1, STAT3, JAK2, FGFR1, FGF2, SMAD3, ARL2, ECM1
Candidate Mus musculus genes, from OCR of the figure and alias matching: Serpini1, Vdr, Ago1, Stat6, Trps1, Foxm1, Pvt1, Stat3, Jak2, Fgfr1, Fgf2, Smad3, Arl2, Ecm1

Caption: The role of PVT1 in the endocrine reproductive system. A PVT1 downregulates STAT6 by generating miR-1207-5p. B PVT1 targets VDR by generating miR-1204. C PVT1 promotes the expression of TRPS1 by targeting miR-543. D PVT1 caused Nrf2 degradation, eventually leading to doxorubicin resistance in TNBC. E PVT1 directly targets miR-133a. F PVT1 directly targets miR-140. G PVT1 directly targets miR-214. H PVT1 promotes SERPINI1 expression by targeting miR-543. I PVT1 upregulates AGO1 by targeting miR-148a-3p to promote the expression of TGF-β and ultimately leads to cisplatin resistance in OC. J PVT1 promotes FOXM1 expression by targeting miR-370. K PVT1 promotes OC cisplatin resistance by affecting the JAK2/STAT3/PD-L1 signaling pathway. L PVT1 directly targets miR-200b. M PVT1 directly targets miR-195. N PVT1 directly targets miR-424. O PVT1 promotes NF-κB signaling by targeting miR-16. P PVT1 promotes ECM1 expression by targeting miR-486-3p. Q PVT1 promotes ARL2 expression by targeting miR-503. R PVT1 promotes Smad3 expression by targeting miR-140-5p. S PVT1 promotes the expression of FGF2 and FGFR1 by targeting miR-195-5p
